Organism: Escherichia coli K-12 MG1655
Source: RegulonDB 14.5
Location: 1049833-1050530, forward strand
Promoter sequences: the transcription start is the capital letter

Genes in order:
1. insA4 (b4516): IS1 protein InsA
2. insAB4 (None): InsAB' transposase
3. insB4 (b0988): IS1 protein InsB

Transcription units:
- insA4, insAB4, insB4. Weak evidence.

Operon: insA4AB4B4
